MNXR147184: UDP-galactose:N-acetyl-D-glucosamine 4-beta-D-galactosyltransferase

Reaction: UDP (MNXM1102130) + N-Acetyllactosamine (MNXM729848) = N-acetyl-D-glucosamine (MNXM1105935) + UDP-D-galactose (MNXM741191)
Not balanced or not checked.
Compounds:
- UDP (MNXM1102130; keggG:G10619)
- N-Acetyllactosamine (MNXM729848; keggG:G00246)
- N-acetyl-D-glucosamine (MNXM1105935; chebi:506227), C8H15NO6, charge 0, SMILES CC(=O)N[C@H]1C(O)O[C@H](CO)[C@@H](O)[C@@H]1O
- UDP-D-galactose (MNXM741191; keggG:G10609)
EC numbers: 2.4.1.90 (N-acetyllactosamine synthase)

The same reaction in each source database:
- KEGG R06055 (UDP-galactose:N-acetyl-D-glucosamine 4-beta-D-galactosyltransferase): UDP-D-galactose + N-Acetyl-D-glucosamine <=> N-Acetyllactosamine + UDP
